Pathway: menaquinone biosynthesis
Organism: Acidiphilium cryptum (strain JF-5)

Class: Quinol/quinone metabolism

Sub-pathway: menaquinol from 1,4-dihydroxy-2-naphthoate
Step 2 of 2: Ubiquinone/menaquinone biosynthesis C-methyltransferase UbiE, gene ubiE (Acry_1724), UniProt A5FZ96, EC 2.1.1.163, 2.1.1.201
  a 2-demethylmenaquinol + S-adenosyl-L-methionine = a menaquinol + S-adenosyl-L-homocysteine + H(+) [RHEA:42640]
  a 2-methoxy-6-(all-trans-polyprenyl)benzene-1,4-diol + S-adenosyl-L-methionine = a 5-methoxy-2-methyl-3-(all-trans-polyprenyl)benzene-1,4-diol + S-adenosyl-L-homocysteine + H(+) [RHEA:28286]
  Evidence for the pathway: by sequence model
